# SNRNP25
Organism: Homo sapiens
Identifier: Q9BV90
Protein name: U11/U12 small nuclear ribonucleoprotein 25 kDa protein

Regulation collected from pathway and interaction resources:
1. Binding partners, no direction known: EFHC2 [HuRI, IntAct; PMID 25416956, 32296183]; LHX4 [HuRI, IntAct; PMID 25416956, 32296183]

Intercellular roles and location: intracellular